Tetanus Toxin
Mus musculus, Comparative Toxicogenomics Database, MeSH D013744

Interactions in context:
- Tetanus Toxin inhibits the reaction [Zinc results in increased secretion of PLAT protein] (PMID 21615740)
- Tetanus Toxin results in increased cleavage of and results in increased degradation of VAMP2 protein (PMID 26615023)
- Tetanus Toxin inhibits the reaction [cobaltous chloride results in increased secretion of VEGFA protein] (PMID 20850416)

Effects on cell and tissue processes:
- Tetanus Toxin inhibits the reaction [Nitric Oxide Donors results in increased apoptotic process], in Cerebellum, Neurons, Cells, Cultured (PMID 9240406)
- Tetanus Toxin inhibits the reaction [Peroxynitrous Acid results in increased apoptotic process], in Cerebellum, Neurons, Cells, Cultured (PMID 9240406)
- [Poly I-C co-treated with Tretinoin] promotes the reaction [Tetanus Toxin results in increased cell differentiation], in Dendritic Cells, Follicular (PMID 19692622)
- [Poly I-C co-treated with Tretinoin] promotes the reaction [Tetanus Toxin results in increased cell differentiation], in B-Lymphocytes (PMID 19692622)
- [Poly I-C co-treated with Tretinoin] promotes the reaction [Tetanus Toxin results in increased cell differentiation], in Plasma Cells (PMID 19692622)
- Poly I-C promotes the reaction [Tetanus Toxin results in increased cell differentiation], in Dendritic Cells, Follicular (PMID 19692622)
- Poly I-C promotes the reaction [Tetanus Toxin results in increased cell differentiation], in B-Lymphocytes (PMID 19692622)
- Poly I-C promotes the reaction [Tetanus Toxin results in increased cell differentiation], in Plasma Cells (PMID 19692622)
- Tetanus Toxin results in increased cell differentiation, in Dendritic Cells, Follicular (PMID 19692622)
- Tetanus Toxin results in increased cell differentiation, in B-Lymphocytes (PMID 19692622)
- Tetanus Toxin results in increased cell differentiation, in Plasma Cells (PMID 19692622)
- Tretinoin promotes the reaction [Tetanus Toxin results in increased cell differentiation], in Dendritic Cells, Follicular (PMID 19692622)
- Tretinoin promotes the reaction [Tetanus Toxin results in increased cell differentiation], in B-Lymphocytes (PMID 19692622)
- Tretinoin promotes the reaction [Tetanus Toxin results in increased cell differentiation], in Plasma Cells (PMID 19692622)
- Tetanus Toxin inhibits the reaction [Nitric Oxide Donors results in increased monoatomic ion transport], in Cerebellum, Neurons, Cells, Cultured (PMID 9240406)
- Tetanus Toxin inhibits the reaction [Peroxynitrous Acid results in increased monoatomic ion transport], in Cerebellum, Neurons, Cells, Cultured (PMID 9240406)
